MNXR169157: reaction in the MetaNetX namespace

Reaction: oxidized [electron-transfer flavoprotein] + octanoyl-CoA = reduced [electron-transfer flavoprotein] + (2E)-octenoyl-CoA
Not balanced or not checked.
Compounds:
- oxidized [electron-transfer flavoprotein] (MNXM1090203; rheaG:10685)
- octanoyl-CoA (MNXM1093479; chebi:57386), C29H46N7O17P3S, charge -4, SMILES CCCCCCCC(=O)SCCNC(=O)CCNC(=O)[C@H](O)C(C)(C)COP(=O)([O-])OP(=O)([O-])OC[C@H]1O[C@@H](N2C=NC3=C2N=CN=C3N)[C@H](O)[C@@H]1OP(=O)([O-])[O-]
- reduced [electron-transfer flavoprotein] (MNXM1090204; rheaG:10686)
- (2E)-octenoyl-CoA (MNXM1106007; chebi:62242), C29H44N7O17P3S, charge -4, SMILES CCCCC/C=C/C(=O)SCCNC(=O)CCNC(=O)[C@H](O)C(C)(C)COP(=O)([O-])OP(=O)([O-])OC[C@H]1O[C@@H](N2C=NC3=C2N=CN=C3N)[C@H](O)[C@@H]1OP(=O)([O-])[O-]

The same reaction in each source database:
- Rhea 48180: octanoyl-CoA + oxidized [electron-transfer flavoprotein] + H(+) = (2E)-octenoyl-CoA + reduced [electron-transfer flavoprotein]
